Automatic matches of the figure's words to Homo sapiens gene names (unchecked): FLVCR1, AR, SIRT1

Caption: (A) SIRT1 is overexpressed in PCa [] (black thick arrow). Metformin treatment down-regulates the Sirt1/Pgc-1α/Nrf2 [] and hence the levels of SIRT1 (blue arrow) which results in an increase in H2A.Z (black arrow)[] and a restriction in tumor growth. (B) Androgen receptor (AR) is overexpressed in prostate cancer cells and up-regulates the expression of AR-dependent genes (1). During the process histone variant H2A.Z is released from promoters and enhancer regions (2) []. Upon metformin treatment, the occupancy of H2A.Z observed at the promoter regions and in different regions of these genes increases (3-4) and results in a reduction of their expression (5). The increase in H2A.Z particularly observed at promoter regions (3) is surprising and we suggest that this is the result of an antagonistic mechanism with androgen (6) which represses the expression of these genes (7). Hence, H2A.Z plays an important role in restricting tumor growth (8). The black arrows indicate the pathway involved in AR response and the blue arrows and triangles denote the alterations resulting from metformin treatment. Abbreviations: A, androgen; ARE, androgen responsive element.
Paper: Metformin alters H2A.Z dynamics and regulates androgen dependent prostate cancer progression. Monica Tyagi, et al. Oncotarget. 2018 Dec 11;9(97):37054-37068. PMC6319340, F7
Pathway figure: Metformin alters H2A.Z dynamics and regulates androgen dependent prostate cancer progression
